Regulated operon: comK
Species: Bacillus subtilis 168
Database: DBTBS 4.1

Genes; Synonyms; Direction; Genome position; function, COG ID and conserved groups, where given
comK; +; 1117109..1117687; COG4903K; x1066-BAC
Operon evidence: Genome analysis; upstream and downstream gene are on the opposite strand
Reference: Van Sinderen D, et al. (1994)
Comments:
Binding factor
Regulation; Location; Absolute position; Binding seq.(cis-element); Experimental evidence
AbrB; Negative; -81:+39; 1116992..1117111; CATTAAATATCATTAAAAGATGATTTTATCTTAAATGTTAAAAAAACCTGTCGTTTTACAAAAACAGATGATAGATTATTAGTATAAATTTTGCAGAAAAAGGATGGAGGCCATAATATG
Hamoen LW, et al. (2003): FT Hahn J, et al. (1994): DB
CodY; Negative; -77:-13; 1116996..1117060; AAATATCATTAAAAGATGATTTTATCTTAAATGTTAAAAAAACCTGTCGTTTTACAAAAACAGAT
Serror P, et al. (1996): DB FT GS
ComK; Positive; -118:-83; 1116955..1116990; TGAAAGTAAAATCGGTTTATTACTAGTCATTTAGTA
Van Sinderen D & Venema G (1994): RG OV DB; Western blot Van Sinderen D, et al. (1995): GS Hamoen LW, et al. (1998): FT Berka RM, et al. (2002): AR HM
ComK; Positive; -83:-55; 1116990..1117018; ACCATTAAATATCATTAAAAGATGATTTT
Van Sinderen D & Venema G (1994): RG OV DB; Western blot Van Sinderen D, et al. (1995): GS Hamoen LW, et al. (1998): FT Berka RM, et al. (2002): AR HM
DegU; Positive; -102:-73; 1116971..1117005; TTATTACTAGTCATTTAGTACCATTAAATATCATT
Hahn J, et al. (1994): DB Van Sinderen D & Venema G (1994): RG DB; Western blot Ogura M, et al. (1996): DB RG Hamoen LW, et al. (2000): GS FT Shimane K & Ogura M (2004): SDM RG
Med; Positive; ND; ND; ND
Ogura M, et al. (1997): DP
Rok; Negative; ND; ND; ND
Hoa TT, et al. (2002): GS DB RG OV Albano M, et al. (2005): GS
SigA; Promoter; -49:+20; 1117024..1117092; AAATGTTAAAAAAACCTGTCGTTTTACAAAAACAGATGATAGATTATTAGTATAAATTTTGCAGAAAAA
Van Sinderen D, et al. (1994): PE
Spo0A; ND; ND; ND; ND
Molle V, et al. (2003): GS CH
Terminator sequence; Absolute position; Position from stop codon; Free energy [kcal/mol]
Downstream of
ATTAGAAAAATAGGAAGGAGCTGACCGAACAGGGCAGCTCCTTTCATAAAGCTATG >>>>>>>>>> <<<<<<<<<<
comK
